Reaction: NADH (MNXM10) + 2 H(+) (MNXM1) + 3-methoxybenzoate (MNXM36603) = 3-methoxybenzaldehyde (MNXM36601) + NAD(+) (MNXM8) + H2O (WATER)
Mass and charge balanced.

The same reaction in each source database:
- SABIO-RK: NAD+ + H2O + 3-Methoxybenzaldehyde = NADH + H+ + m-Methoxybenzoate

Names: aldehyde dehydrogenase (NAD(+))
EC numbers: 1.2.1.3 (aldehyde dehydrogenase (NAD(+)))
Source identifiers: SABIO-RK 6944
MetaNetX MNXR133070
